MNXR194870: alpha-glucosidase

Reaction: alpha-D-glucose + beta-D-fructose = trehalulose + H2O
Mass and charge balanced.
Compounds:
- alpha-D-glucose (MNXM1105027; chebi:17925), C6H12O6, charge 0, SMILES OC[C@H]1O[C@H](O)[C@H](O)[C@@H](O)[C@@H]1O
- beta-D-fructose (MNXM1364098; chebi:28645), C6H12O6, charge 0, SMILES OC[C@H]1O[C@](O)(CO)[C@@H](O)[C@@H]1O
- trehalulose (MNXM728458; chebi:79284), C12H22O11, charge 0, SMILES OC[C@H]1O[C@](O)(CO[C@H]2O[C@H](CO)[C@@H](O)[C@H](O)[C@H]2O)[C@@H](O)[C@@H]1O
- H2O (WATER; mnx:WATER), H2O, charge 0, SMILES [H]O[H]
EC numbers: 3.2.1.20 (alpha-glucosidase)

The same reaction in each source database:
- SABIO-RK 15427: H2O + Trehalulose = alpha-D-Glucose + beta-D-Fructose
